Pathway figure: Novel Levamisole Derivative Induces Extrinsic Pathway of Apoptosis in Cancer Cells and Inhibits Tumor Progression in Mice
Paper: Novel Levamisole Derivative Induces Extrinsic Pathway of Apoptosis in Cancer Cells and Inhibits Tumor Progression in Mice. Mahesh Hegde, et al. PLoS One. 2012;7(9):e43632. PMC3438185, F9
Text mining of the figure suggests these Homo sapiens genes: FADD, FAS, BID

Caption: 4a treatment resulted in production of ROS, thereby damaging the DNA, which in turn helped in upregulation and phosphorylation of p53, where it activated extrinsic pathway of apoptosis by activating FAS, cleavage of FAS-L. These activated death receptors resulted in the recruitment of adaptor proteins, FAS-associated death domain proteins (FADD), which recruits and aggregates CASPASE-8, thereby promoting its auto processing and activation. Activated CASPASE-8 cleaves BID into t-BID, which further facilitates in the release of CYTOCHROME C from mitochondria, further cleaving PROCASPASE-3 into the effector CASPASE-3 which leads to cell death.
